# Targets of FKH1 (part 1 of 3)

Organism: Saccharomyces cerevisiae S288C
Source: Saccharomyces Genome Database

Targets (857):
- YNCP0017C (tK(UUU)P), tRNA-Lys: chromatin immunoprecipitation-chip
- MDM10 (YAL010C), Mdm10p: chromatin immunoprecipitation-chip, cellular response to heat
- SWC3 (YAL011W), Swc3p: chromatin immunoprecipitation-chip, cellular response to heat
- DEP1 (YAL013W), Rpd3L histone deacetylase complex subunit DEP1: chromatin immunoprecipitation-chip, cellular response to heat
- SYN8 (YAL014C), syntaxin: chromatin immunoprecipitation-chip, cellular response to heat
- NTG1 (YAL015C), bifunctional N-glycosylase/AP lyase NTG1: chromatin immunoprecipitation-chip, cellular response to heat
- ATS1 (YAL020C), Ats1p: chromatin immunoprecipitation-chip, cellular response to heat
- CCR4 (YAL021C), CCR4-NOT core exoribonuclease subunit CCR4: chromatin immunoprecipitation-chip, cellular response to heat
- DRS2 (YAL026C), aminophospholipid-translocating P4-type ATPase DRS2: chromatin immunoprecipitation-chip, cellular response to heat
- SAW1 (YAL027W), DNA-binding protein SAW1: chromatin immunoprecipitation-chip, cellular response to heat
- FUN19 (YAL034C), Fun19p: chromatin immunoprecipitation-chip, cellular response to heat
- CDC24 (YAL041W), Rho family guanine nucleotide exchange factor CDC24: chromatin immunoprecipitation-chip, cellular response to heat
- ERV46 (YAL042W), retrograde cargo receptor ERV46: chromatin immunoprecipitation-chip, cellular response to heat
- PTA1 (YAL043C), RNA-processing protein PTA1: chromatin immunoprecipitation-chip, cellular response to heat
- BOL1 (YAL044W-A), Bol1p: chromatin immunoprecipitation-chip, cellular response to heat
- BOL3 (YAL046C), Bol3p: chromatin immunoprecipitation-chip, cellular response to heat
- SPC72 (YAL047C), gamma-tubulin complex subunit SPC72: chromatin immunoprecipitation-chip, cellular response to heat
- GEM1 (YAL048C), ERMES complex Ca(2+)-binding regulatory GTPase GEM1: chromatin immunoprecipitation-chip, cellular response to heat
- ECM1 (YAL059W), Ecm1p: chromatin immunoprecipitation-chip, cellular response to heat
- ERP1 (YAR002C-A), Erp1p: chromatin immunoprecipitation-chip, cellular response to heat
- CDC15 (YAR019C), serine/threonine protein kinase CDC15: chromatin immunoprecipitation-chip, cellular response to heat
- DFP1 (YAR023C), DUP240 family protein: chromatin immunoprecipitation-chip, cellular response to heat
- KTD1 (YAR028W), DUP240 family protein: chromatin immunoprecipitation-chip, cellular response to heat
- YAR064W, uncharacterized protein: chromatin immunoprecipitation-chip, cellular response to heat
- YAR068W, uncharacterized protein: chromatin immunoprecipitation-chip, cellular response to heat
- LDB7 (YBL006C), Ldb7p: chromatin immunoprecipitation-chip, cellular response to heat
- ACH1 (YBL015W), acetyl-CoA hydrolase: chromatin immunoprecipitation-chip, cellular response to heat
- RPL19B (YBL027W), 60S ribosomal protein eL19 RPL19B: chromatin immunoprecipitation-chip, cellular response to heat
- YBL055C, 3'-5'-exodeoxyribonuclease: chromatin immunoprecipitation-chip, cellular response to heat
- SHP1 (YBL058W), protein phosphatase regulator SHP1: chromatin immunoprecipitation-chip, cellular response to heat
- KIP1 (YBL063W), Kip1p: chromatin immunoprecipitation-chip, cellular response to heat
- SEF1 (YBL066C), Sef1p: chromatin immunoprecipitation-chip, cellular response to heat
- AVT5 (YBL089W), amino acid transporter: chromatin immunoprecipitation-chip, cellular response to heat
- YBL100W-C, uncharacterized protein: chromatin immunoprecipitation-chip, cellular response to heat
- SFT2 (YBL102W), Sft2p: chromatin immunoprecipitation-chip, cellular response to heat
- MNN2 (YBR015C), alpha-1,2-mannosyltransferase MNN2: chromatin immunoprecipitation-chip, cellular response to heat
- CDS1 (YBR029C), phosphatidate cytidylyltransferase: chromatin immunoprecipitation-chip
- RKM3 (YBR030W), protein-lysine N-methyltransferase: chromatin immunoprecipitation-chip
- TRM7 (YBR061C), tRNA methyltransferase TRM7: chromatin immunoprecipitation-chip, cellular response to heat
- PFF1 (YBR074W), Pff1p: chromatin immunoprecipitation-chip, cellular response to heat
- SLM4 (YBR077C), Slm4p: chromatin immunoprecipitation-chip
- ECM33 (YBR078W), Ecm33p: chromatin immunoprecipitation-chip
- SEC18 (YBR080C), AAA family ATPase SEC18: chromatin immunoprecipitation-chip, cellular response to heat
- NHP6B (YBR089C-A), high-mobility group nucleosome-binding protein: chromatin immunoprecipitation-chip, cellular response to heat
- SND3 (YBR106W), Snd3p: chromatin immunoprecipitation-chip, cellular response to heat
- IML3 (YBR107C), Iml3p: chromatin immunoprecipitation-chip, cellular response to heat
- AIM3 (YBR108W), Aim3p: chromatin immunoprecipitation-chip, cellular response to heat
- VMA2 (YBR127C), H(+)-transporting V1 sector ATPase subunit B: chromatin immunoprecipitation-chip, cellular response to heat
- AGP2 (YBR132C), Agp2p: chromatin immunoprecipitation-chip, cellular response to heat
- CKS1 (YBR135W), cyclin-dependent protein kinase regulatory subunit CKS1: chromatin immunoprecipitation-chip, cellular response to heat
- YBR137W, uncharacterized protein: chromatin immunoprecipitation-chip, cellular response to heat
- YBR138C, uncharacterized protein: chromatin immunoprecipitation-chip
- ATG42 (YBR139W), carboxypeptidase C: chromatin immunoprecipitation-chip
- SPP381 (YBR152W), U4/U6-U5 snRNP complex subunit SPP381: chromatin immunoprecipitation-chip, cellular response to heat
- IFA38 (YBR159W), ketoreductase: chromatin immunoprecipitation-chip, cellular response to heat
- EXO5 (YBR163W), Exo5p: chromatin immunoprecipitation-chip
- ARL1 (YBR164C), Arf family GTPase ARL1: chromatin immunoprecipitation-chip, cellular response to heat
- SMY2 (YBR172C), Smy2p: chromatin immunoprecipitation-chip, cellular response to heat
- UMP1 (YBR173C), Ump1p: chromatin immunoprecipitation-chip, cellular response to heat
- SWD3 (YBR175W), Swd3p: chromatin immunoprecipitation-chip, cellular response to heat
- AIM4 (YBR194W), Aim4p: chromatin immunoprecipitation-chip, cellular response to heat
- SDS24 (YBR214W), Sds24p: chromatin immunoprecipitation-chip, cellular response to heat
- HPC2 (YBR215W), Hpc2p: chromatin immunoprecipitation-chip, cellular response to heat
- YBP1 (YBR216C), Ybp1p: chromatin immunoprecipitation-chip, cellular response to heat
- YBR219C, uncharacterized protein: chromatin immunoprecipitation-chip, cellular response to heat
- YBR221W-A, uncharacterized protein: chromatin immunoprecipitation-chip, cellular response to heat
- PCS60 (YBR222C), Pcs60p: chromatin immunoprecipitation-chip, cellular response to heat
- TDP1 (YBR223C), tyrosyl-DNA phosphodiesterase 1: chromatin immunoprecipitation-chip, cellular response to heat
- OM14 (YBR230C), Om14p: chromatin immunoprecipitation-chip, cellular response to heat
- PRP5 (YBR237W), DEAD-box RNA helicase PRP5: chromatin immunoprecipitation-chip, cellular response to heat
- THI2 (YBR240C), Thi2p: chromatin immunoprecipitation-chip, cellular response to heat
- YBR242W, 5'-deoxynucleotidase: chromatin immunoprecipitation-chip, cellular response to heat
- GPX2 (YBR244W), glutathione peroxidase GPX2: chromatin immunoprecipitation-chip, cellular response to heat
- ISW1 (YBR245C), chromatin-remodeling ATPase ISW1: chromatin immunoprecipitation-chip, cellular response to heat
- RRT2 (YBR246W), diphthamide synthase: chromatin immunoprecipitation-chip, cellular response to heat
- MRPS5 (YBR251W), mitochondrial 37S ribosomal protein uS5m MRPS5: chromatin immunoprecipitation-chip, cellular response to heat
- YBR259W, uncharacterized protein: chromatin immunoprecipitation-chip, cellular response to heat
- RGD1 (YBR260C), GTPase-activating protein RGD1: chromatin immunoprecipitation-chip, cellular response to heat
- TAE1 (YBR261C), N-terminal protein methyltransferase: chromatin immunoprecipitation-chip, cellular response to heat
- MIC12 (YBR262C), Mic12p: chromatin immunoprecipitation-chip, cellular response to heat
- TSC10 (YBR265W), 3-dehydrosphinganine reductase: chromatin immunoprecipitation-chip, cellular response to heat
- UBX7 (YBR273C), Ubx7p: chromatin immunoprecipitation-chip, cellular response to heat
- CHK1 (YBR274W), serine/threonine protein kinase CHK1: chromatin immunoprecipitation-chip, cellular response to heat
- PPS1 (YBR276C), tyrosine/serine/threonine protein phosphatase PPS1: chromatin immunoprecipitation-chip, cellular response to heat
- DPB3 (YBR278W), DNA polymerase epsilon noncatalytic subunit: chromatin immunoprecipitation-chip, cellular response to heat
- YBR284W, metallo-dependent hydrolase superfamily protein: chromatin immunoprecipitation-chip, cellular response to heat
- HAB1 (YBR285W), Hab1p: chromatin immunoprecipitation-chip, cellular response to heat
- BSD2 (YBR290W), Bsd2p: chromatin immunoprecipitation-chip, cellular response to heat
- VMA9 (YCL005W-A), H(+)-transporting V0 sector ATPase subunit e: chromatin immunoprecipitation-chip, cellular response to heat
- ILV6 (YCL009C), acetolactate synthase regulatory subunit: chromatin immunoprecipitation-chip, cellular response to heat
- HBN1 (YCL026C-B), putative nitroreductase: chromatin immunoprecipitation-chip, cellular response to heat
- HIS4 (YCL030C), trifunctional histidinol dehydrogenase/phosphoribosyl-AMP cyclohydrolase/phosphoribosyl-ATP diphosphatase: chromatin immunoprecipitation-chip, cellular response to heat
- RRP7 (YCL031C), Rrp7p: chromatin immunoprecipitation-chip, cellular response to heat
- STE50 (YCL032W), Ste50p: chromatin immunoprecipitation-chip, cellular response to heat
- MXR2 (YCL033C), peptide-methionine (R)-S-oxide reductase: chromatin immunoprecipitation-chip, cellular response to heat
- GRX1 (YCL035C), dithiol glutaredoxin GRX1: chromatin immunoprecipitation-chip, cellular response to heat
- MGR1 (YCL044C), Mgr1p: chromatin immunoprecipitation-chip, cellular response to heat
- POF1 (YCL047C), nicotinamide-nucleotide adenylyltransferase: chromatin immunoprecipitation-chip, cellular response to heat
- KTA1 (YCL049C), K62 aerolysin-like protein KTA1: chromatin immunoprecipitation-chip, cellular response to heat
- SPB1 (YCL054W), 27S pre-rRNA (guanosine2922-2'-O)-methyltransferase: chromatin immunoprecipitation-chip
- VAC17 (YCL063W), Vac17p: chromatin immunoprecipitation-chip
- CHA1 (YCL064C), L-serine/L-threonine ammonia-lyase CHA1: chromatin immunoprecipitation-chip
- YCL068C, uncharacterized protein: chromatin immunoprecipitation-chip, cellular response to heat
- VBA3 (YCL069W), basic amino acid transporter: chromatin immunoprecipitation-chip, cellular response to heat
- PGK1 (YCR012W), phosphoglycerate kinase: chromatin immunoprecipitation-chip, cellular response to heat
- RIM1 (YCR028C-A), Rim1p: chromatin immunoprecipitation-chip, cellular response to heat
- YCR043C, uncharacterized protein: chromatin immunoprecipitation-chip, cellular response to heat
- PER1 (YCR044C), Per1p: chromatin immunoprecipitation-chip, cellular response to heat
- ARE1 (YCR048W), sterol acyltransferase: chromatin immunoprecipitation-chip, cellular response to heat
- RSC6 (YCR052W), Rsc6p: chromatin immunoprecipitation-chip, cellular response to heat
- THR4 (YCR053W), threonine synthase THR4: chromatin immunoprecipitation-chip, cellular response to heat
- PWP2 (YCR057C), snoRNA-binding rRNA-processing protein PWP2: chromatin immunoprecipitation-chip, cellular response to heat
- YIH1 (YCR059C), Yih1p: chromatin immunoprecipitation-chip, cellular response to heat
- TAH1 (YCR060W), Tah1p: chromatin immunoprecipitation-chip, cellular response to heat
- HCM1 (YCR065W), Hcm1p: chromatin immunoprecipitation-chip, cellular response to heat
- CPR4 (YCR069W), peptidylprolyl isomerase family protein CPR4: chromatin immunoprecipitation-chip, cellular response to heat
- IMG2 (YCR071C), mitochondrial 54S ribosomal protein mL49 IMG2: chromatin immunoprecipitation-chip, cellular response to heat
- RSA4 (YCR072C), Rsa4p: chromatin immunoprecipitation-chip, cellular response to heat
- ERS1 (YCR075C), cystinosin-like protein ERS1: chromatin immunoprecipitation-chip
- EGO2 (YCR075W-A), Ego2p: chromatin immunoprecipitation-chip
- PAT1 (YCR077C), deadenylation-dependent mRNA-decapping factor PAT1: chromatin immunoprecipitation-chip, cellular response to heat
- PTC6 (YCR079W), type 2C protein phosphatase PTC6: chromatin immunoprecipitation-chip, cellular response to heat
- MSH3 (YCR092C), mismatch repair protein MSH3: chromatin immunoprecipitation-chip
- CDC39 (YCR093W), CCR4-NOT core subunit CDC39: chromatin immunoprecipitation-chip
- APC11 (YDL008W), anaphase promoting complex subunit 11: chromatin immunoprecipitation-chip, cellular response to heat
- GRX6 (YDL010W), glutathione-disulfide reductase GRX6: chromatin immunoprecipitation-chip, cellular response to heat
- PRM7 (YDL038C), pheromone-regulated protein PRM7: chromatin immunoprecipitation-chip, cellular response to heat
- PRM7 (YDL039C), pheromone-regulated protein PRM7: chromatin immunoprecipitation-chip, cellular response to heat
- USO1 (YDL058W), Uso1p: chromatin immunoprecipitation-chip, cellular response to heat
- RAD59 (YDL059C), Rad59p: chromatin immunoprecipitation-chip, cellular response to heat
- IDP1 (YDL066W), isocitrate dehydrogenase (NADP(+)) IDP1: chromatin immunoprecipitation-chip, cellular response to heat
- COX9 (YDL067C), cytochrome c oxidase subunit VIIa: chromatin immunoprecipitation-chip, cellular response to heat
- AHK1 (YDL073W), Ahk1p: chromatin immunoprecipitation-chip, cellular response to heat
- RPL31A (YDL075W), 60S ribosomal protein eL31 RPL31A: chromatin immunoprecipitation-chip, cellular response to heat
- SUB2 (YDL084W), ATP-dependent RNA helicase SUB2: chromatin immunoprecipitation-chip
- YDL085C-A, uncharacterized protein: chromatin immunoprecipitation-chip, cellular response to heat
- NDE2 (YDL085W), NADH-ubiquinone reductase (H(+)-translocating) NDE2: chromatin immunoprecipitation-chip, cellular response to heat
- YDL086W, carboxymethylenebutenolidase: chromatin immunoprecipitation-chip, cellular response to heat
- LUC7 (YDL087C), Luc7p: chromatin immunoprecipitation-chip, cellular response to heat
- PMT1 (YDL095W), dolichyl-phosphate-mannose-protein mannosyltransferase PMT1: chromatin immunoprecipitation-chip, cellular response to heat
- BUG1 (YDL099W), Bug1p: chromatin immunoprecipitation-chip, cellular response to heat
- GET3 (YDL100C), guanine nucleotide exchange factor GET3: chromatin immunoprecipitation-chip, cellular response to heat
- POL3 (YDL102W), DNA-directed DNA polymerase delta POL3: chromatin immunoprecipitation-chip, cellular response to heat
- QRI1 (YDL103C), UDP-N-acetylglucosamine diphosphorylase: chromatin immunoprecipitation-chip, cellular response to heat
- TMA17 (YDL110C), Tma17p: chromatin immunoprecipitation-chip, cellular response to heat
- YDL114W, short-chain dehydrogenase/reductase: chromatin immunoprecipitation-chip, cellular response to heat
- LYS21 (YDL131W), homocitrate synthase LYS21: chromatin immunoprecipitation-chip, cellular response to heat
- ARF2 (YDL137W), Arf family GTPase ARF2: chromatin immunoprecipitation-chip, cellular response to heat
- CCT4 (YDL143W), chaperonin-containing T-complex subunit CCT4: chromatin immunoprecipitation-chip, cellular response to heat
- YDL144C, uncharacterized protein: chromatin immunoprecipitation-chip, cellular response to heat
- DMO2 (YDL157C), Dmo2p: chromatin immunoprecipitation-chip, cellular response to heat
- ENT1 (YDL161W), epsin: chromatin immunoprecipitation-chip, cellular response to heat
- CDC9 (YDL164C), DNA ligase (ATP) CDC9: chromatin immunoprecipitation-chip, cellular response to heat
- NRP1 (YDL167C), Nrp1p: chromatin immunoprecipitation-chip, cellular response to heat
- PAR32 (YDL173W), Par32p: chromatin immunoprecipitation-chip, cellular response to heat
- DLD1 (YDL174C), D-lactate dehydrogenase: chromatin immunoprecipitation-chip, cellular response to heat
- AIT1 (YDL180W), Ait1p: chromatin immunoprecipitation-chip, cellular response to heat
- INH1 (YDL181W), ATPase inhibitor: chromatin immunoprecipitation-chip, cellular response to heat
- SEC31 (YDL195W), Sec31p: chromatin immunoprecipitation-chip, cellular response to heat
- RTN2 (YDL204W), Rtn2p: chromatin immunoprecipitation-chip, cellular response to heat
- CWC2 (YDL209C), active spliceosome conformation promoter CWC2: chromatin immunoprecipitation-chip, cellular response to heat
- YDR003W-A, uncharacterized protein: chromatin immunoprecipitation-chip, cellular response to heat
- DAD1 (YDR016C), Dad1p: chromatin immunoprecipitation-chip, cellular response to heat
- LYS14 (YDR034C), Lys14p: chromatin immunoprecipitation-chip, cellular response to heat
- CDC34 (YDR054C), SCF E2 ubiquitin-protein ligase catalytic subunit CDC34: chromatin immunoprecipitation-chip, cellular response to heat
- PAA1 (YDR071C), polyamine acetyltransferase: chromatin immunoprecipitation-chip, cellular response to heat
- VPS41 (YDR080W), Vps41p: chromatin immunoprecipitation-chip, cellular response to heat
- ARP10 (YDR106W), Arp10p: chromatin immunoprecipitation-chip, cellular response to heat
- INO2 (YDR123C), Ino2p: chromatin immunoprecipitation-chip, cellular response to heat
- YDR124W, uncharacterized protein: chromatin immunoprecipitation-chip, cellular response to heat
- KGD2 (YDR148C), dihydrolipoyl transsuccinylase: chromatin immunoprecipitation-chip, cellular response to heat
- CDC37 (YDR168W), Hsp90 co-chaperone CDC37: chromatin immunoprecipitation-chip, cellular response to heat
- YDR169C-A, uncharacterized protein: chromatin immunoprecipitation-chip, cellular response to heat
- HSP42 (YDR171W), heat shock protein HSP42: chromatin immunoprecipitation-chip, cellular response to heat
- HMO1 (YDR174W), Hmo1p: chromatin immunoprecipitation-chip, cellular response to heat
- CAB5 (YDR196C), putative dephospho-CoA kinase: chromatin immunoprecipitation-chip, cellular response to heat
- VPS64 (YDR200C), Vps64p: chromatin immunoprecipitation-chip, cellular response to heat
- RAV2 (YDR202C), Rav2p: chromatin immunoprecipitation-chip, cellular response to heat
- UME6 (YDR207C), DNA-binding transcriptional regulator UME6: chromatin immunoprecipitation-chip, cellular response to heat
- MSS4 (YDR208W), 1-phosphatidylinositol-4-phosphate 5-kinase: chromatin immunoprecipitation-chip, cellular response to heat
- HTB1 (YDR224C), histone H2B: chromatin immunoprecipitation-chip, cellular response to heat
- HTA1 (YDR225W), histone H2A: chromatin immunoprecipitation-chip, cellular response to heat
- COX20 (YDR231C), Cox20p: chromatin immunoprecipitation-chip, cellular response to heat
- FMN1 (YDR236C), riboflavin kinase: chromatin immunoprecipitation-chip, cellular response to heat
- SEC26 (YDR238C), coatomer subunit beta: chromatin immunoprecipitation-chip, cellular response to heat
- YDR246W-A, uncharacterized protein: chromatin immunoprecipitation-chip, cellular response to heat
- CHL4 (YDR254W), Chl4p: chromatin immunoprecipitation-chip, cellular response to heat
- DIN7 (YDR263C), exodeoxyribonuclease DIN7: chromatin immunoprecipitation-chip
- CCC2 (YDR270W), Cu(2+)-transporting P-type ATPase CCC2: chromatin immunoprecipitation-chip, cellular response to heat
- NSE3 (YDR288W), Smc5-Smc6 complex subunit NSE3: chromatin immunoprecipitation-chip, cellular response to heat
- ATP5 (YDR298C), F1F0 ATP synthase subunit 5: chromatin immunoprecipitation-chip, cellular response to heat
- YFT2 (YDR319C), Yft2p: chromatin immunoprecipitation-chip, cellular response to heat
- SKP1 (YDR328C), SCF ubiquitin ligase subunit SKP1: chromatin immunoprecipitation-chip, cellular response to heat
- UBX5 (YDR330W), DNA protein crosslink repair co-factor UBX5: chromatin immunoprecipitation-chip, cellular response to heat
- RQC1 (YDR333C), Rqc1p: chromatin immunoprecipitation-chip, cellular response to heat
- YDR365W-B, gag-pol fusion protein: microarray RNA expression level
- CTS2 (YDR371W), putative chitinase: chromatin immunoprecipitation-chip, cellular response to heat
- EFT2 (YDR385W), elongation factor 2: chromatin immunoprecipitation-chip, cellular response to heat
- SPT3 (YDR392W), transcriptional regulator SPT3: chromatin immunoprecipitation-chip, cellular response to heat
- NCB2 (YDR397C), negative cofactor 2 transcription regulator complex subunit NCB2: chromatin immunoprecipitation-chip, cellular response to heat
- UTP5 (YDR398W), Utp5p: chromatin immunoprecipitation-chip, cellular response to heat
- PPM1 (YDR435C), leucine carboxy methyltransferase: chromatin immunoprecipitation-chip, cellular response to heat
- THI74 (YDR438W), Thi74p: chromatin immunoprecipitation-chip, cellular response to heat
- YHP1 (YDR451C), Yhp1p: chromatin immunoprecipitation-chip
- PPN1 (YDR452W), endopolyphosphatase: chromatin immunoprecipitation-chip
- TSA2 (YDR453C), thioredoxin peroxidase TSA2: chromatin immunoprecipitation-chip, cellular response to heat
- YDR476C, uncharacterized protein: chromatin immunoprecipitation-chip, cellular response to heat
- DIG2 (YDR480W), Dig2p: chromatin immunoprecipitation-chip, cellular response to heat
- PHO8 (YDR481C), alkaline phosphatase PHO8: chromatin immunoprecipitation-chip, cellular response to heat
- CWC21 (YDR482C), U2-type spliceosomal complex subunit CWC21: chromatin immunoprecipitation-chip, cellular response to heat
- GRX2 (YDR513W), dithiol glutaredoxin GRX2: chromatin immunoprecipitation-chip, cellular response to heat
- SNA2 (YDR525W-A), Sna2p: chromatin immunoprecipitation-chip, cellular response to heat
- GLC3 (YEL011W), 1,4-alpha-glucan branching enzyme: chromatin immunoprecipitation-chip, cellular response to heat
- EDC3 (YEL015W), Edc3p: chromatin immunoprecipitation-chip
- NPP2 (YEL016C), nucleotide diphosphatase/phosphodiesterase NPP2: chromatin immunoprecipitation-chip
- MMS21 (YEL019C), SUMO ligase MMS21: chromatin immunoprecipitation-chip, cellular response to heat
- GTA1 (YEL043W), Gta1p: chromatin immunoprecipitation-chip, cellular response to heat
- TCA17 (YEL048C), Tca17p: chromatin immunoprecipitation-chip, cellular response to heat
- PCM1 (YEL058W), phosphoacetylglucosamine mutase PCM1: chromatin immunoprecipitation-chip, cellular response to heat
- HPA3 (YEL066W), D-amino-acid N-acetyltransferase: chromatin immunoprecipitation-chip, cellular response to heat
- MNN1 (YER001W), alpha-1,3-mannosyltransferase MNN1: chromatin immunoprecipitation-chip, cellular response to heat
- FMP52 (YER004W), Fmp52p: chromatin immunoprecipitation-chip, cellular response to heat
- YND1 (YER005W), apyrase: chromatin immunoprecipitation-chip, cellular response to heat
- PRE1 (YER012W), proteasome core particle subunit beta 4: chromatin immunoprecipitation-chip, cellular response to heat
- SPC25 (YER018C), kinetochore-associated Ndc80 complex subunit SPC25: chromatin immunoprecipitation-chip, cellular response to heat
- GCD11 (YER025W), translation initiation factor eIF2 subunit gamma: chromatin immunoprecipitation-chip, cellular response to heat
- EDC2 (YER035W), Edc2p: chromatin immunoprecipitation-chip, cellular response to heat
- HVG1 (YER039C), putative GDP-mannose transporter: chromatin immunoprecipitation-chip, cellular response to heat
- YER039C-A, uncharacterized protein: chromatin immunoprecipitation-chip, cellular response to heat
- GLN3 (YER040W), nitrogen-responsive transcriptional regulator GLN3: chromatin immunoprecipitation-chip, cellular response to heat
- YEN1 (YER041W), crossover junction endodeoxyribonuclease: chromatin immunoprecipitation-chip, cellular response to heat
- PET117 (YER058W), Pet117p: chromatin immunoprecipitation-chip, cellular response to heat
- MOT2 (YER068W), CCR4-NOT core ubiquitin-protein ligase subunit MOT2: chromatin immunoprecipitation-chip, cellular response to heat
- RNR1 (YER070W), ribonucleotide-diphosphate reductase subunit RNR1: chromatin immunoprecipitation-chip
- VTC1 (YER072W), Vtc1p: chromatin immunoprecipitation-chip, cellular response to heat
- AIM9 (YER080W), Aim9p: chromatin immunoprecipitation-chip, cellular response to heat
- GET2 (YER083C), GET complex subunit GET2: chromatin immunoprecipitation-chip, cellular response to heat
- DOT6 (YER088C), Dot6p: chromatin immunoprecipitation-chip, cellular response to heat
- PUP3 (YER094C), proteasome core particle subunit beta 3: chromatin immunoprecipitation-chip, cellular response to heat
- UBC6 (YER100W), E2 ubiquitin-conjugating protein UBC6: chromatin immunoprecipitation-chip, cellular response to heat
- GLO3 (YER122C), ADP-ribosylation factor GTPase-activating protein: chromatin immunoprecipitation-chip
- YCK3 (YER123W), casein kinase YCK3: chromatin immunoprecipitation-chip
- DSE1 (YER124C), Dse1p: chromatin immunoprecipitation-chip
- RSP5 (YER125W), NEDD4 family E3 ubiquitin-protein ligase: chromatin immunoprecipitation-chip
- UBP5 (YER144C), putative ubiquitin-specific protease UBP5: chromatin immunoprecipitation-chip, cellular response to heat
- LSM5 (YER146W), RNA-binding protein LSM5: chromatin immunoprecipitation-chip, cellular response to heat
- YER152C, 2-aminoadipate transaminase: chromatin immunoprecipitation-chip, cellular response to heat
- PET122 (YER153C), Pet122p: chromatin immunoprecipitation-chip, cellular response to heat
- OXA1 (YER154W), membrane insertase OXA1: chromatin immunoprecipitation-chip, cellular response to heat
- COG3 (YER157W), Golgi transport complex subunit COG3: chromatin immunoprecipitation-chip, cellular response to heat
- YER158C, uncharacterized protein: chromatin immunoprecipitation-chip, cellular response to heat
- ADK2 (YER170W), adenylate kinase ADK2: chromatin immunoprecipitation-chip, cellular response to heat
- PDA1 (YER178W), pyruvate dehydrogenase (acetyl-transferring) subunit E1 alpha: chromatin immunoprecipitation-chip, cellular response to heat
- PUG1 (YER185W), Pug1p: chromatin immunoprecipitation-chip, cellular response to heat
- YER186C, uncharacterized protein: chromatin immunoprecipitation-chip, cellular response to heat
- YER187W, uncharacterized protein: chromatin immunoprecipitation-chip, cellular response to heat
- YER188C-A, uncharacterized protein: chromatin immunoprecipitation-chip, cellular response to heat
- SEC4 (YFL005W), Rab family GTPase SEC4: chromatin immunoprecipitation-chip, cellular response to heat
- BLM10 (YFL007W), proteasome activator BLM10: chromatin immunoprecipitation-chip, cellular response to heat
- STE2 (YFL026W), alpha-factor pheromone receptor STE2: chromatin immunoprecipitation-chip, cellular response to heat
- GYP8 (YFL027C), GTPase-activating protein GYP8: chromatin immunoprecipitation-chip, cellular response to heat
- RPL22B (YFL034C-A), 60S ribosomal protein eL22 RPL22B: chromatin immunoprecipitation-chip, cellular response to heat
- MIL1 (YFL034W), Mil1p: chromatin immunoprecipitation-chip, cellular response to heat
- YFL041W-A, uncharacterized protein: chromatin immunoprecipitation-chip, cellular response to heat
- AAD16 (YFL057C), pseudo: chromatin immunoprecipitation-chip, cellular response to heat
- YPI1 (YFR003C), type 1 protein phosphatase-activating protein YPI1: chromatin immunoprecipitation-chip
- RPN11 (YFR004W), proteasome regulatory particle lid subunit RPN11: chromatin immunoprecipitation-chip
- YFH7 (YFR007W), Yfh7p: chromatin immunoprecipitation-chip, cellular response to heat
- IGD1 (YFR017C), Igd1p: chromatin immunoprecipitation-chip, cellular response to heat
- YFR018C, uncharacterized protein: chromatin immunoprecipitation-chip
- FAB1 (YFR019W), 1-phosphatidylinositol-3-phosphate 5-kinase: chromatin immunoprecipitation-chip, cellular response to heat; chromatin immunoprecipitation-chip
- ULI1 (YFR026C), Uli1p: chromatin immunoprecipitation-chip, cellular response to heat
- RPL2A (YFR031C-A), 60S ribosomal protein uL2 RPL2A: chromatin immunoprecipitation-chip, cellular response to heat
- PHO4 (YFR034C), phosphate-sensing transcription factor PHO4: chromatin immunoprecipitation-chip, cellular response to heat
- RSC8 (YFR037C), Rsc8p: chromatin immunoprecipitation-chip, cellular response to heat
- CNN1 (YFR046C), centromere-binding protein CNN1: chromatin immunoprecipitation-chip, cellular response to heat
- PRE4 (YFR050C), proteasome core particle subunit beta 7: chromatin immunoprecipitation-chip, cellular response to heat
- RET2 (YFR051C), coatomer subunit delta: chromatin immunoprecipitation-chip
- RPN12 (YFR052W), proteasome regulatory particle lid subunit RPN12: chromatin immunoprecipitation-chip
- ERP6 (YGL002W), Erp6p: chromatin immunoprecipitation-chip, cellular response to heat
- CDH1 (YGL003C), Cdh1p: chromatin immunoprecipitation-chip, cellular response to heat
- LEU1 (YGL009C), 3-isopropylmalate dehydratase LEU1: chromatin immunoprecipitation-chip, cellular response to heat
- ATE1 (YGL017W), arginyltransferase: chromatin immunoprecipitation-chip, cellular response to heat
- JAC1 (YGL018C), J-type chaperone JAC1: chromatin immunoprecipitation-chip, cellular response to heat
- CKB1 (YGL019W), casein kinase 2 regulatory subunit CKB1: chromatin immunoprecipitation-chip, cellular response to heat
- GET1 (YGL020C), GET complex subunit GET1: chromatin immunoprecipitation-chip, cellular response to heat
- STT3 (YGL022W), dolichyl-diphosphooligosaccharide--protein glycosyltransferase subunit STT3: chromatin immunoprecipitation-chip, cellular response to heat
- PIB2 (YGL023C), Pib2p: chromatin immunoprecipitation-chip, cellular response to heat
- TRP5 (YGL026C), tryptophan synthase TRP5: chromatin immunoprecipitation-chip, cellular response to heat

Regulator gene: YIL131C, forkhead family transcription factor FKH1
